PRXL2B
Organism: Homo sapiens
Protein name: Prostamide/prostaglandin F synthase

Receptors in cell-cell communication lists:
- PTGFR (Prostaglandin F2-alpha receptor): listed by OmniPath ligrecextra; PMID 34949672, 21508345